Organism: Homo sapiens
EC: 3.1.3.7, 3.1.3.57
Location: Cytoplasmic
General function: Involved in inositol or phosphatidylinositol phosphatase activity
Specific function: Converts adenosine 3'-phosphate 5'-phosphosulfate (PAPS) to adenosine 5'-phosphosulfate (APS) and 3'(2')-phosphoadenosine 5'- phosphate (PAP) to AMP. Has 1000-fold lower activity towards inositol 1,4-bisphosphate (Ins(1,4)P2) and inositol 1,3,4-trisphosphate (Ins(1,3,4)P3), but does not hydrolyze Ins(1)P, Ins(3,4)P2, Ins(1,3,4,5)P4 or InsP6.
Domains: Inositol_P (PF00459)

Reactions:
reaction R00508 (experimental data)

Pathways:
Sulfite oxidase deficiency (SMP00532); Sulfur metabolism (map00920); Sulfur metabolism (map00920)

Associated metabolites:
Magnesium; Zolpidem; Lithium; Phosphoadenosine phosphosulfate; Adenosine monophosphate; Adenosine 3',5'-diphosphate; Adenosine phosphosulfate; Phosphate; Water

Gene Ontology:
Biological process: xenobiotic metabolic process; nervous system development; 3'-phosphoadenosine 5'-phosphosulfate metabolic process; phosphatidylinositol phosphorylation
Cellular component: cytosol
Function: catalytic activity; hydrolase activity; hydrolase activity, acting on ester bonds; phosphoric ester hydrolase activity; phosphatase activity; inositol or phosphatidylinositol phosphatase activity
Molecular function: 3'(2'),5'-bisphosphate nucleotidase activity; magnesium ion binding

References:
PMID 14702039, PMID 15489334, PMID 19413330, PMID 10224133

Protein: 3'(2'),5'-bisphosphate nucleotidase 1 (gene BPNT1, UniProt O95861, HMDBP00342, locus 1q41); also called Bisphosphate 3'-nucleotidase 1, PAP-inositol-1,4-phosphatase, PIP, PAP-inositol 1,4-phosphatase